Organism: Xanthomonas oryzae pv. oryzae (strain MAFF 311018)

Member: Elongation factor P, gene efp (XOO2551), UniProt Q2P2C1
  Location: Cytoplasm
  Function: Involved in peptide bond synthesis. Alleviates ribosome stalling that occurs when 3 or more consecutive Pro residues or the sequence PPG is present in a protein, possibly by augmenting the peptidyl transferase activity of the ribosome. Modification of Lys-34 is required for alleviation.
  Evidence for the pathway: by sequence model
Member: Elongation factor protein EfpL, gene efpL (XOO2755), UniProt Q2P1R7
  Location: Cytoplasm
  Function: Involved in peptide bond synthesis. Alleviates ribosome stalling at di-proline-containing sequences; in rare cases stalled nascent peptides lacking di-Pro can also be rescued.
  Evidence for the pathway: by sequence model

Pathway: polypeptide chain elongation (protein biosynthesis) in Xanthomonas oryzae pv. oryzae (strain MAFF 311018).
